Cadmium
Labeo catla, Comparative Toxicogenomics Database, MeSH D002104

Cadmium affects the glycosylation of protein:
- CRP (PMID 12151716)

Cadmium results in increased expression of protein:
- CRP (PMID 12151716)
